RASSF2: pathway-derived functional interactions
Reactome functional interaction network. Organism: Homo sapiens.

- RASSF2 is acted on by [expression control] EP300, NFKB1, SPI1.